Mechanism of Action of FSH on Adipocytes
FSH Beyond Fertility. Daria Lizneva, et al. Front Endocrinol (Lausanne). 2019;10:136. PMC6433784, F1

Mechanism of Action of FSH on Adipocytes. The newly described FSH signaling pathway opposes β3 adrenergic signaling. The latter is known to cause the transdifferentiation of white to beige adipocytes via interaction of the β3 receptor with a Gαs protein that stimulates cAMP production and activates the MAP kinase p38 and the transcription factor ATF2, which then translocates to the nucleus causing the transcriptional activation of the Ucp1 gene (, ). FSH opposes this action by interacting with a Gαi-coupled FSH receptor, also involving CREB-mediated pathway (, ).

Text mining of the figure suggests these Homo sapiens genes: FSHR, ATF2, UCP1
Text mining of the figure suggests these Mus musculus genes: Fshr, ac, Atf2, Ucp1
